Participants:
- beta-D-GalNAc-(1->4)-alpha-L-IdoA-(1->3)-beta-D-GalNAc-4-sulfate-(1->4)-alpha-L-IdoA-(1->3)-D-GalNAc-4-sulfate [N-acetyl-β-D-galactosaminyl-(1→4)-α-L-iduronyl-(1→3)-N-acetyl-β-D-4-sulfogalactosaminyl-(1→4)-α-L-iduronyl-(1→3)-N-acetyl-D-4-sulfogalactosamine(4−)]: CHEBI:152565; formula C36H53N3O34S2, charge -4; SMILES CC(=O)N[C@H]1[C@H](O[C@H]2[C@H](O)[C@@H](O)[C@H](O[C@@H]3[C@@H](NC(C)=O)[C@H](O[C@H]4[C@H](O)[C@@H](O)[C@H](O[C@H]5[C@@H](OS(=O)(=O)[O-])[C@@H](CO)OC(O)[C@@H]5NC(C)=O)O[C@H]4C(=O)[O-])O[C@H](CO)[C@@H]3OS(=O)(=O)[O-])O[C@H]2C(=O)[O-])O[C@H](CO)[C@H](O)[C@@H]1O
- H2O [water]: CHEBI:15377; formula H2O, charge 0; SMILES O
- alpha-L-IdoA-(1->3)-beta-D-GalNAc-4-sulfate-(1->4)-alpha-L-IdoA-(1->3)-D-GalNAc-4-sulfate [α-L-iduronyl-(1→3)-N-acetyl-β-D-4-sulfogalactosaminyl-(1→4)-α-L-iduronyl-(1→3)-N-acetyl-D-4-sulfogalactosamine(4−)]: CHEBI:152566; formula C28H40N2O29S2, charge -4; SMILES CC(=O)N[C@H]1[C@H](O[C@H]2[C@H](O)[C@@H](O)[C@H](O[C@H]3[C@@H](OS(=O)(=O)[O-])[C@@H](CO)OC(O)[C@@H]3NC(C)=O)O[C@H]2C(=O)[O-])O[C@H](CO)[C@H](OS(=O)(=O)[O-])[C@@H]1O[C@@H]1O[C@@H](C(=O)[O-])[C@@H](O)[C@H](O)[C@H]1O
- N-acetyl-D-galactosamine: CHEBI:28037; formula C8H15NO6, charge 0; SMILES CC(=O)N[C@H]1C(O)O[C@H](CO)[C@H](O)[C@@H]1O
Reaction SMILES (left to right): CC(=O)N[C@H]1[C@H](O[C@H]2[C@H](O)[C@@H](O)[C@H](O[C@@H]3[C@@H](NC(C)=O)[C@H](O[C@H]4[C@H](O)[C@@H](O)[C@H](O[C@H]5[C@@H](OS(=O)(=O)[O-])[C@@H](CO)OC(O)[C@@H]5NC(C)=O)O[C@H]4C(=O)[O-])O[C@H](CO)[C@@H]3OS(=O)(=O)[O-])O[C@H]2C(=O)[O-])O[C@H](CO)[C@H](O)[C@@H]1O.[H]O[H]>>CC(=O)N[C@H]1[C@H](O[C@H]2[C@H](O)[C@@H](O)[C@H](O[C@H]3[C@@H](OS(=O)(=O)[O-])[C@@H](CO)OC(O)[C@@H]3NC(C)=O)O[C@H]2C(=O)[O-])O[C@H](CO)[C@H](OS(=O)(=O)[O-])[C@@H]1O[C@@H]1O[C@@H](C(=O)[O-])[C@@H](O)[C@H](O)[C@H]1O.CC(=O)N[C@H]1C(O)O[C@H](CO)[C@H](O)[C@@H]1O
Status: approved, chemically balanced.

Enzymes curated in Swiss-Prot (10 proteins, 7 organisms):
- Homo sapiens (Human): HEXA, Beta-hexosaminidase subunit alpha (P06865; physiological direction left-to-right; experimental; PMID:11707436); HEXB, Beta-hexosaminidase subunit beta (P07686; physiological direction left-to-right; experimental; PMID:11707436)
- Bos taurus (Bovine): HEXA, Beta-hexosaminidase subunit alpha (Q0V8R6; physiological direction left-to-right; by similarity)
- Felis catus (Cat) (Felis silvestris catus): HEXB, Beta-hexosaminidase subunit beta (P49614; physiological direction left-to-right; by similarity)
- Mus musculus (Mouse): Hexb, Beta-hexosaminidase subunit beta (P20060; physiological direction left-to-right; by similarity); Hexa, Beta-hexosaminidase subunit alpha (P29416; physiological direction left-to-right; by similarity)
- Pongo abelii (Sumatran orangutan) (Pongo pygmaeus abelii): HEXA, Beta-hexosaminidase subunit alpha (Q5RC84; physiological direction left-to-right; by similarity)
- Rattus norvegicus (Rat): Hexa, Beta-hexosaminidase subunit alpha (Q641X3; physiological direction left-to-right; by similarity); Hexb, Beta-hexosaminidase subunit beta (Q6AXR4; physiological direction left-to-right; by similarity)
- Sus scrofa (Pig): HEXB, Beta-hexosaminidase subunit beta (Q29548; physiological direction left-to-right; by similarity)

Literature: PMID:11707436

These participants make up RHEA:64372: beta-D-GalNAc-(1->4)-alpha-L-IdoA-(1->3)-beta-D-GalNAc-4-sulfate-(1->4)-alpha-L-IdoA-(1->3)-D-GalNAc-4-sulfate + H2O = alpha-L-IdoA-(1->3)-beta-D-GalNAc-4-sulfate-(1->4)-alpha-L-IdoA-(1->3)-D-GalNAc-4-sulfate + N-acetyl-D-galactosamine
